Organism: Salvia miltiorrhiza (Chinese sage)

Member: Ent-copalyl diphosphate synthase, chloroplastic, gene CPS5, UniProt A0A0U3LQ20, EC 5.5.1.13
  (2E,6E,10E)-geranylgeranyl diphosphate => ent-copalyl diphosphate [RHEA:14841] PMID:26077765, PMID:26971881
  Cofactors: Mg(2+)
  Location: Plastid, chloroplast
  Evidence for the pathway: curator inference
Member: Ent-kaurene oxidase, gene KO, UniProt A0A0G2RKY1, EC 1.14.14.86
  ent-kaur-16-ene + 3 reduced [NADPH--hemoprotein reductase] + 3 O2 => ent-kaur-16-en-19-oate + 3 oxidized [NADPH--hemoprotein reductase] + 4 H2O + 4 H(+) [RHEA:32323] PMID:26971881
  ent-kaur-16-ene + reduced [NADPH--hemoprotein reductase] + O2 => ent-kaur-16-en-19-ol + oxidized [NADPH--hemoprotein reductase] + H2O + H(+) [RHEA:13045] PMID:26971881
  ent-kaur-16-en-19-ol + reduced [NADPH--hemoprotein reductase] + O2 => ent-kaur-16-en-19-al + oxidized [NADPH--hemoprotein reductase] + 2 H2O + H(+) [RHEA:21304] PMID:26971881
  ent-kaur-16-en-19-al + reduced [NADPH--hemoprotein reductase] + O2 => ent-kaur-16-en-19-oate + oxidized [NADPH--hemoprotein reductase] + H2O + 2 H(+) [RHEA:10928] PMID:26971881
  Cofactors: heme
  Location: Plastid, chloroplast outer membrane; Single-pass membrane protein
  Function: Catalyzes three successive oxidations of the 4-methyl group of ent-kaurene giving kaurenoic acid, a key step in gibberellins (GAs) biosynthesis (PubMed:26971881). GAs, which are involved many processes, including stem elongation, play a central role in plant development (Probable).
Member: Ent-kaur-16-ene synthase, chloroplastic, gene KS, UniProt A0A0U4CDK4, EC 4.2.3.19
  ent-copalyl diphosphate => ent-kaur-16-ene + diphosphate [RHEA:22220] PMID:26971881
  Cofactors: Mg(2+)
  Location: Plastid, chloroplast

Pathway: gibberellin biosynthesis (plant hormone biosynthesis) in Salvia miltiorrhiza (Chinese sage).
